Organism: Pseudomonas aeruginosa PAO1
General function: Involved in oxidoreductase activity
Specific function: L-glutamate + H(2)O + NADP(+) = 2-oxoglutarate + NH(3) + NADPH

Reactions:
Hydrogen ion + NADPH + Ammonia <=> Water + NADP + L-Glutamic acid + L-Glutamate

Metabolites:
alpha-Ketoglutarate; Ammonia; Ammonium; Hydrogen ion; L-Glutamate; NAD; NADH; NADP; NADPH; Oxoglutaric acid; Water

Gene Ontology:
Function: binding; catalytic activity; oxidoreductase activity; oxidoreductase activity, acting on the CH-NH2 group of donors; oxidoreductase activity, acting on the CH-NH2 group of donors, NAD or NADP as acceptor
Process: cellular amino acid and derivative metabolic process; cellular amino acid metabolic process; cellular metabolic process; metabolic process; oxidation reduction

Protein: NADP-specific glutamate dehydrogenase (gdhA, PA4588); also called NADP-GDH